YCR023C (SGD:S000000617)
GO-CAM causal activity model. Organism: Saccharomyces cerevisiae S288C.

Annotated activities:
- YCR023C has no recorded molecular function [GO_REF:0000015]
- YCR023C has no recorded biological process [GO_REF:0000015]
Other statements:
- YCR023C (located in fungal-type vacuole membrane) [PMID 12562762]